Organism: Rippkaea orientalis (strain PCC 8801 / RF-1) (Cyanothece sp. (strain PCC 8801))

Sub-pathway: orotate from (S)-dihydroorotate (quinone route)
Step 1 of 1: Dihydroorotate dehydrogenase (quinone), gene pyrD (PCC8801_1870), UniProt B7JXU8, EC 1.3.5.2
  (S)-dihydroorotate + a quinone = orotate + a quinol [RHEA:30187]
  Cofactors: FMN
  Location: Cell membrane; Peripheral membrane protein
  Function: Catalyzes the conversion of dihydroorotate to orotate with quinone as electron acceptor.
  Evidence for the pathway: by sequence model

Pathway: UMP biosynthesis via de novo pathway (pyrimidine metabolism) in Rippkaea orientalis (strain PCC 8801 / RF-1) (Cyanothece sp. (strain PCC 8801)).
